Complex: ATP8A2-CDC50A P4-ATPase complex
Organism: Homo sapiens
Complex Portal accession: CPX-6301
Also called: ATP8B1-CDC50A flippase complex; Class 1a flippase complex
Assembly: Heterodimer

A membrane pump which actively translocates, or flips, phospholipids across cell membranes from the exoplasmic to the cytoplasmic leaflet of the lipid bilayer. This generates and maintains membrane lipid asymmetry, a property essential for a wide variety of cellular processes such as vesicle budding and intracellular vesicle trafficking. Transport is accomplished by cyclic changes between two main enzyme conformations, during which the ATP8A2 ATPase is phosphorylated by ATP at a conserved aspartate residue (Asp-428) and subsequently dephosphorylated. CDC50 proteins are required for transport of P4‐ATPases from the endoplasmic reticulum to their final destinations and may also affect the catalytic cycle of the complex. Preferentially translocates phosphatidylserine in the plasma membrane. Preferentially expressed in brain and testes.

Properties: ATP-dependent phosphorylation induces a large rotational movement of the actuator domain of the ATPase around the phosphorylation site in the phosphorylation domain. This is accompanied by lateral shifts of the first and second transmembrane helices, thereby allowing phospholipid binding. The phospholipid head group passes through the hydrophilic cleft, while the acyl chain is exposed toward the lipid environment.

Gene Ontology: plasma membrane (GO:0005886); ATP binding (GO:0005524); ATPase activity (GO:0016887); phospholipid-translocating ATPase complex (GO:1990531); phosphatidylserine flippase activity (GO:0140346)

Components:
- ATP8A2 (Phospholipid-transporting ATPase IB, UniProt Q9NTI2), 1 copy
- CDC50A (Cell cycle control protein 50A, UniProt Q9NV96), 1 copy

Disease: Dysequilibrium syndrome (CMARQ4) [Orphanet:1766]: a congenital cerebellar ataxia associated with dysarthia, quadrupedal gait and mental retardation.
EC: 7.6.2.1, 30509129
Rhea reactions: RHEA:38567
Evidence: physical interaction evidence used in manual assertion (ECO:0000353); intact:EBI-9539361
References: PMID 27458383, PMID 21454556, PMID 20961850, PMID 20947505, PMID 26567335, PMID 25315773